# (Gal)2 (Galf)1 (GlcN)1 (Man)2 (Ino-P)1
KEGG glycan G10998

[Properties]
- Mass: 971.9 (Ino-P)
- Composition: (Gal)2 (Galf)1 (GlcN)1 (Man)2 (Ino-P)1

[Cross-references]
- CCSD
- :
- 37685
- 43786
- 43819
- 44977
- GlyTouCan:
- G25402ER
- JCGGDB:
- JCGG-STR001434
